TMS1 (SGD:S000002512)
Organism: Saccharomyces cerevisiae S288C
Type: Gene Ontology causal activity model

Annotated activities:
- TMS1 has no recorded molecular function [no data found: GO_REF:0000015]
- TMS1 has no recorded biological process [no data found: GO_REF:0000015]
Other statements:
- TMS1 (active in endosome) [direct assay: PMID 39271159]
- TMS1 (located in fungal-type vacuole membrane) [high throughput direct assay: PMID 26928762]